asparanin A
Homo sapiens, Comparative Toxicogenomics Database, MeSH C540172

Asparanin A results in decreased expression of mRNA:
- AFDN, ATF2, BRAP, CACNB2, CHUK, CRK, CTNNB1, CTNND1, DOCK4, ELK4, EXOC2, FARP2, FAS, FGFR2, GNAI1, GNAQ, GNB3, GNB4, GNG12, GNG2, GRIN2B, IL1R1, ITGB1, KITLG, KRAS, LPAR1, MAGI3, MAP2K4, MAP2K6, MAP3K2, MAP3K20, MAP3K7, MAP4K3, MAPK14, MAPK9, MAPKAPK5, MECOM, MET, MIR106A, MIR106B, MIR107, MIR10B, MIR125A, MIR1273C, MIR128-1, MIR1287, MIR1292, MIR1299, MIR1303, MIR130B, MIR135B, MIR140, MIR148A, MIR15A, MIR17, MIR181A2, MIR183, MIR18A, MIR191, MIR192, MIR204, MIR20A, MIR210, MIR2110, MIR23B, MIR24-1, MIR29B2, MIR3065, MIR30E, MIR3173, MIR3187, MIR330, MIR33B, MIR340, MIR365A, MIR3940, MIR421, MIR429, MIR4521, MIR5008, MIR500B, MIR551A, MIR629, MIR660, MIR744, MIR767, MIR7706, MIR7976, MIR92B, MIR942, MIRLET7C, NF1, NFATC3, NRAS, P2RY1, PARD6B, PDGFD, PIK3CA, PIK3CB, PIK3R1, PIK3R3, PLCB1, PPP3CA, PRKACB, PRKD3, RAB5A, RAB5B, RAPGEF4, RAPGEF5, RASA1, RASAL2, SHOC2, SIPA1L2, SOS1, SOS2, STK3, TAB2, TAOK3, TBK1, TGFB3, TLN2, TRAF6 (PMID 33561516)

Asparanin A results in increased expression of mRNA:
- DDIT3, DUSP1, DUSP16, EPHA2, FLNC, FOXO4, GADD45A, GADD45B, HSPA1A, HSPB1, JUN, LPAR2, LPAR5, MAPK11, MIR10400, MIR11987, MIR12136, MIR1246, MIR1260A, MIR1285-1, MIR1290, MIR2137, MIR2478, MIR3196, MIR320C, MIR33A, MIR3535, MIR3648-1, MIR3665, MIR3960, MIR3968, MIR4332, MIR4492, MIR4508, MIR451A, MIR5100, MIR5126, MIR663A, MIR663B, MIR7108, MIR7704, MIR7977, NGFR, PDGFB, PGF, PPP5D1P, RASA4, RASA4B, RELB, RGL1, SHC2, SRC, TNF, TRADD, VASP, VEGFA (PMID 33561516)

Asparanin A results in decreased expression of protein:
- MMP2, MMP9, VIM (PMID 33561516)

Asparanin A results in increased expression of protein:
- CDH1 (PMID 33561516)

Interactions in context:
- asparanin A results in decreased expression of and results in decreased phosphorylation of MAPK1 protein (PMID 33561516)
- asparanin A results in decreased expression of and results in decreased phosphorylation of MAPK3 protein (PMID 33561516)

Effects on cell and tissue processes:
- asparanin A results in decreased cell chemotaxis, in Endometrium, Cell Line, Tumor (PMID 33561516)
- asparanin A results in decreased cell population proliferation, in Endometrium, Cell Line, Tumor (PMID 33561516)
- asparanin A results in decreased wound healing, spreading of cells, in Endometrium, Cell Line, Tumor (PMID 33561516)
